SynGO synapse annotation of Cadps
GO-CAM causal activity model. Organism: Mus musculus.
Rationale: CAPS-1 is essential for synaptic vesicle priming. Isolated, autaptic hippocampal neurons deficient for CAPS-1 as well as CAPS-1 and -2 exhibit reduced evoked neurotransmitter release, spontaneous release and readily-releasable pool size in response to hypertonic sucrose application, without a change in the vesicular release probability. 12/5/2017 Pim - The "regulation of..." box not checked because CAPS1 is shown to be "Essential Synaptic Vesicle Priming Proteins" (see title of referenced paper).. Experimental description: M&M: Mutant Mouse Strains. CAPS-1 KO mice were published previously (Speidel et al., 2005). CAPS-2 KO mice were generated by homologous recombination in embryonic stem cells (Figure S1).
Gene products: Cadps

Annotated activities:
1. activity of Cadps [PMID 18022372]
   part of: synaptic vesicle priming (occurs in glutamatergic synapse (part of hippocampal formation)) [PMID 18022372]